# Alachlor
KEGG compound C10928

Properties
  Formula: C14H20ClNO2
  Exact mass: 269.1183
  Mol weight: 269.77

Classification
  Endocrine disrupting compounds > Pesticides and herbicides > Others
  Pesticides > Pesticides > Herbicides > Anilide herbicides

Cross-references
  CAS: 15972-60-8
  PubChem: 13111
  ChEBI: 2533
  NIKKAJI: J3.136D
